(Ribitol phosphate)n (cpd11720) in ModelSEED biochemistry

formula C5H10O7PR2, charge -1, mass 216.0

Synonyms: (Ribitol phosphate)n+1; (ribitol phosphate)n+1; Poly(ribitol phosphate); Poly-1,5-ribitol phosphate; poly(ribitol phosphate)

KEGG C00653; MetaCyc POLYRIBITOL-PHOSPHATE

Consumed in:
- UDP-glucose + (Ribitol phosphate)n <=> UDP + H+ + beta-D-Glucosylpoly(ribitol phosphate) (rxn06225, EC 2.4.1.53)
- UDP-N-acetylglucosamine + (Ribitol phosphate)n <=> UDP + H+ + N-Acetyl-D-glucosaminyl-poly(ribitol phosphate) (rxn06226, EC 2.4.1.70)
- ATP + D-Alanine + (Ribitol phosphate)n <=> PPi + AMP + O-D-Alanyl-poly(ribitol phosphate) (rxn06227, EC 6.1.1.13)
- (Ribitol phosphate)n + UDP-GLUCOSE <=> UDP + H+ + beta-D-glucosylpoly (ribotol phosphate) (rxn17605, EC 2.4.1.53)